visual system homeobox protein 1
KEGG ortholog K09335
Symbol: VSX1

[Diseases]
- Keratoconus (H00789)

[Functional classification]
- KEGG Orthology (KO) > Brite Hierarchies > Protein families: genetic information processing > Transcription factors
- Transcription factors > Eukaryotic type > Helix-turn-helix > Homeo domain Paired-related

[Genes in model organisms]
- Homo sapiens (human): VSX1
- Mus musculus (house mouse): Vsx1
- Rattus norvegicus (rat): Vsx1
- Danio rerio (zebrafish): vsx1

[References]
- Decembrini S et al. Timing the generation of distinct retinal cells by homeobox proteins. PLoS Biol 4:e272 (2006) PMID:16903786
